Caption: Model of NADPH oxidases-mediated appressorium formation and penetration in M. oryzae. The host surface cues are sensed by the G-protein coupled receptor, Pth11. After recognition of the cues, the Gα subunit binds to GTP (guanosine triphosphate) and dissociates from the Gβγ dimer and the induction of downstream MAPK (mitogen-activated protein kinase) cascades signaling occurs []. A component of the MAPK cascades signaling pathway, Mst12, interacts with the Zn(II)2Cys6 transcriptional regulator, Tpc1, to regulate the expression of the orthologue of the P22phox subunit (NOXD) of the NADPH oxidase complex. NoxD interacts with Nox1 and may be with Nox2 indirectly to control the elongation of the penetration peg. Both Nox1 and Nox2 interact with small GTPase, MgRac1, and may be regulated by MgRac1. In addition, the synthesis of ROS by the NoxR-Nox2 NADPH oxidase complex is required for the maintenance of the F-actin network and septin-dependent assembly of the exocyst at the appressorium pore to initiate plant infection.
Paper: Every Coin Has Two Sides: Reactive Oxygen Species during Rice–Magnaporthe oryzae Interaction. Yanjun Kou, et al. Int J Mol Sci. 2019 Mar;20(5):1191. PMC6429160, Figure 2
Pathway figure: Model of NADPH oxidases-mediated appressorium formation and penetration in M
